# Properidine (INN)
KEGG drug D13025
Also called: Ipropethidine

Properties:
Formula: C16H23NO2
Exact mass: 261.1729
Mol weight: 261.36

Efficacy:
Narcotic, Opioid receptor agonist

Targets:
OPRM1

Pathways of the targets:
Neuroactive ligand-receptor interaction (hsa04080)
Morphine addiction (hsa05032)

Class:
Neuropsychiatric agent
DG01564  Opioid receptor agonist
DG01563  mu-Opioid receptor agonist
Analgesic
DG01984  Opioid analgesics

Classification:
Drug groups > Neuropsychiatric agent > DG01564  Opioid receptor agonist > DG01563  mu-Opioid receptor agonist
Drug groups > Analgesic > DG01984  Opioid analgesics
Target-based classification of drugs > G Protein-coupled receptors > Rhodopsin family > Opioid > OPRM1
Narcotics and psychotropics in Japan [br08308.html] > Narcotics by Control Act Article 2 Table 1 (76 substances)

Cross-references:
CAS: 561-76-2
PubChem: 505120114
